(2E,21Z,24Z,27Z,30Z,33Z)-hexatriacontahexaenoyl-CoA (cpd40743) in ModelSEED biochemistry

formula C57H90N7O17P3S, charge -4; SMILES CC/C=C\C/C=C\C/C=C\C/C=C\C/C=C\CCCCCCCCCCCCCCCCC/C=C/C(=O)SCCNC(=O)CCNC(=O)[C@H](O)C(C)(C)COP(=O)([O-])OP(=O)([O-])OC[C@H]1O[C@@H](n2cnc3c(N)ncnc32)[C@H](O)[C@@H]1OP(=O)([O-])[O-]; InChIKey HCKSDWYBQHGZRR-IAZRHCADSA-J

Synonyms: (2E,21Z,24Z,27Z,30Z,33Z)-hexatriacontahexaenoyl-coenzyme A(4-); 2trans,21cis,24cis,27cis,30cis,33cis-hexatriacontahexaenoyl-CoA(4-); 3'-phosphonatoadenosine 5'-{3-[(3R)-4-({3-[(2-{[(2E,21Z,24Z,27Z,30Z,33Z)-hexatriaconta-2,21,24,27,30,33-hexaenoyl]sulfanyl}ethyl)amino]-3-oxopropyl}amino)-3-hydroxy-2,2-dimethyl-4-oxobutyl] diphosphate}

ChEBI 76479

Formed in:
- (3R)-hydroxy-(21Z,24Z,27Z,30Z,33Z)-hexatriacontapentaenoyl-CoA <=> H2O + (2E,21Z,24Z,27Z,30Z,33Z)-hexatriacontahexaenoyl-CoA (rxn51007)
Consumed in:
- NADPH + H+ + (2E,21Z,24Z,27Z,30Z,33Z)-hexatriacontahexaenoyl-CoA => NADP + (21Z,24Z,27Z,30Z,33Z)-hexatriacontapentaenoyl-CoA (rxn51008)